# Isoferulic acid
KEGG compound C10470

Properties
- Formula: C10H10O4
- Exact mass: 194.0579
- Mol weight: 194.18

Cross-references
- CAS: 537-73-5
- PubChem: 12653
- ChEBI: 27794
- KNApSAcK: C00002752
- PDB-CCD: 4FE[PDBj]
- J-GLOBAL: J6.365G
